Organisms with evidence: Methanococcus voltae
Source: MetaCyc
The source copy stores no step order; order and directions below are inferred from shared metabolites.

Reaction steps:
1. N-acetyl-α-D-glucosaminyl-(C55 ω-saturated dolichyl phosphate) + UDP-2,3-diacetamido-2,3-dideoxy-α-D-glucuronate => 2,3-diacetamido-2,3-dideoxy-β-D-uronateglucosyl-(1→3)-N-acetyl-α-D-glucosaminyl-(C55 ω-saturated dolichyl phosphate) + UDP + H+ (EC 2.4.1.335)
   enzyme: UDP-2,3-diacetamido-2,3-dideoxy-α-D-glucuronate glycosyltransferase [Methanococcus voltae], encoded by aglC (B3VA59)
   follows step 6
2. GDP-2-acetamido-2-deoxy-β-mannuronate + 2,3-diacetamido-2,3-dideoxy-β-D-uronateglucosyl-(1→3)-N-acetyl-α-D-glucosaminyl-(C55 ω-saturated dolichyl phosphate) => 2-acetamido-2-deoxy-β-uronatemannosyl-(β1→4)-2,3-diacetamido-2,3-dideoxy-β-D-uronateglucosyl-(1→3)-N-acetyl-α-D-glucosaminyl-(C55 ω-saturated dolichyl phosphate) + GDP + H+ (EC 2.4.1.-)
   enzyme: GDP-2-acetamido-2-deoxy-β-mannuronate glycosyltransferase [Methanococcus voltae], encoded by aglA (Q2EMU7)
3. 2-acetamido-2-deoxy-β-uronatemannosyl-(β1→4)-2,3-diacetamido-2,3-dideoxy-β-D-uronateglucosyl-(1→3)-N-acetyl-α-D-glucosaminyl-(C55 ω-saturated dolichyl phosphate) + L-threonine => 6-(L-threonyl)-2-acetamido-2-deoxy-β-uronatemannosyl-(1→4)-2,3-diacetamido-2,3-dideoxy-β-D-uronateglucosyl-(1→3)-N-acetyl-α-D-glucosaminyl-(C55 ω-saturated dolichyl phosphate) + H2O
   no enzyme is linked to this step in the database
4. ATP + 6-(L-threonyl)-2-acetamido-2-deoxy-β-uronatemannosyl-(1→4)-2,3-diacetamido-2,3-dideoxy-β-D-uronateglucosyl-(1→3)-N-acetyl-α-D-glucosaminyl-(C55 ω-saturated dolichyl phosphate) + H2O => ADP + phosphate + 6-(L-threonyl)-2-acetamido-2-deoxy-β-uronatemannosyl-(1→4)-2,3-diacetamido-2,3-dideoxy-β-D-uronateglucosyl-(1→3)-N-acetyl-α-D-glucosaminyl-(C55 ω-saturated dolichyl phosphate) [out] + H+ (EC 7.5.2.-)
   no enzyme is linked to this step in the database
5. 6-(L-threonyl)-2-acetamido-2-deoxy-β-uronatemannosyl-(1→4)-2,3-diacetamido-2,3-dideoxy-β-D-uronateglucosyl-(1→3)-N-acetyl-α-D-glucosaminyl-(C55 ω-saturated dolichyl phosphate) + a [protein]-L-asparagine => ω-saturated C55 dolichol phosphate + a [M. voltae glycoprotein]-L-asparagine-[trisaccharide] + H+ (EC 2.4.99.21)
   enzyme: dolichyl-monophosphooligosaccharide--protein glycotransferase [Methanococcus voltae], encoded by aglB (MVO1749); cofactors: Mn2+
   follows step 3
6. ω-saturated C55 dolichol phosphate + UDP-N-acetyl-α-D-glucosamine => N-acetyl-α-D-glucosaminyl-(C55 ω-saturated dolichyl phosphate) + UDP (EC 2.4.1.153)
   enzyme: UDP-N-acetylglucosamine–dolichyl-phosphate N-acetylglucosaminyltransferase [Methanococcus voltae], encoded by aglK (B3VA58); cofactors: Mg2+, Mn2+, Ca2+

Genes (4): aglC, aglA, aglB, aglK

Pathway name: protein N-glycosylation (Methanococcus voltae)

Identifier: PWY-7658
Pathway class: Protein Glycosylation
Expected taxonomic range: Archaea
